MNXR145566: Murein D,D-endopeptidase (murein5px4p) (periplasm)

Reaction: 4 H(+) (MNXM1) + Two linked disacharide pentapeptide and tetrapeptide murein units (uncrosslinked, middle of chain) (MNXM738657) = two disacharide linked murein units, pentapeptide crosslinked tetrapeptide (A2pm->D-ala) (middle of chain) (MNXM88338) + H2O (WATER)
Mass and charge balanced.
Compounds:
- H(+) (MNXM1; mnx:PROTON), H, charge 1, SMILES [H+]
- Two linked disacharide pentapeptide and tetrapeptide murein units (uncrosslinked, middle of chain) (MNXM738657; biggM:murein5p4p), C77H119N15O41, charge -4, SMILES CC(=O)NC1=COC(CO)C(OC2OC(CO)C(OC3OC(CO)C(OC4OC(CO)C(O)C(O)C4NC(C)=O)C(OC(C)C(=O)NC(C)C(=O)NC(CCC(=O)[O-])C(=O)NC(CCCC([NH3+])C(=O)[O-])C(=O)NC(C)C(=O)[O-])C3NC(C)=O)C(O)C2NC(C)=O)C1OC(C)C(=O)NC(C)C(=O)NC(CCC(=O)[O-])C(=O)NC(CCCC([NH3+])C(=O)[O-])C(=O)NC(C)C(=O)NC(C)C(=O)[O-]
- two disacharide linked murein units, pentapeptide crosslinked tetrapeptide (A2pm->D-ala) (middle of chain) (MNXM88338; metacycM:CPD0-2278), C77H121N15O40, charge 0, SMILES CC(=O)NC1=COC(CO)C2OC3OC(CO)C(OC4OC(CO)C(OC5OC(CO)C(O)C(O)C5NC(C)=O)C(OC(C)C(=O)NC(C)C(=O)NC(CCC(=O)O)C(=O)NC(CCCC(N)C(=O)O)C(=O)NC(C)C(=O)NC(C(=O)O)CCCC(C(=O)NC(C)C(=O)NC(C)C(=O)O)NC(=O)C(CCC(=O)O)NC(=O)C(C)NC(=O)C(C)OC12)C4NC(C)=O)C(O)C3NC(C)=O
- H2O (WATER; mnx:WATER), H2O, charge 0, SMILES [H]O[H]

The same reaction in each source database:
- BiGG MDDEP3pp (Murein D,D-endopeptidase (murein5px4p) (periplasm)): Two linked disacharide pentapeptide and tetrapeptide murein units (uncrosslinked, middle of chain) = H2O H2O + Two disacharide linked murein units, pentapeptide crosslinked tetrapeptide (A2pm->D-ala) (middle of chain)
